Aryl hydrocarbon receptor activation leading to lung fibrosis through IL-6 toxicity pathway
Adverse outcome pathway 415, AOP-Wiki. Short name: AHR activation leading to lung fibrosis via IL-6 tox path

Events in order:
1. Molecular initiating event: Activation, AhR [molecular level]
2. Key event: Altered gene expression, NF-kB dependent Interleukin-6 pathway [molecular level]
3. Key event: Epithelial Mesenchymal Transition [cellular level]
4. Key event: Increase, Extracellular matrix deposition [tissue level]
5. Adverse outcome: Lung fibrosis [organ level]

Evidence for chemical initiation (Activation, AhR):
The AHR can be activated by several structurally diverse chemicals, but binds preferentially to planar halogenated aromatic hydrocarbons and polycyclic aromatic hydrocarbons. Dioxin-like compounds (DLCs), which include polychlorinated dibenzo-p-dioxins (PCDDs), polychlorinated dibenzofurans (PCDFs) and certain polychlorinated biphenyls (PCBs), are among the most potent AHR ligands[38]. Only a subset of PCDD, PCDF and PCB congeners has been shown to bind to the AHR and cause toxic effects to those elicited by TCDD. Until recently, TCDD was considered to be the most potent DLC in birds[39]; however, recent reports indicate that 2,3,4,7,8-pentachlorodibenzofuran (PeCDF) is more potent than TCDD in some species of birds.[40][13][41][21][42][43] When screened for their ability to induce aryl hydrocarbon hydroxylase (AHH) activity, dioxins with chlorine atoms at a minimum of three out of the four lateral ring positions, and with at least one non-chlorinated ring position are the most active[44]. Of the dioxin-like PCBs, non-ortho congeners are the most toxicologically active, while mono-ortho PCBs are generally less potent[45][9]. Chlorine substitution at ortho positions increases the energetic costs of assuming the coplanar conformation required for binding to the AHR [45]. Thus, a smaller proportion of mono-ortho PCB molecules are able to bind to the AHR and elicit toxic effects, resulting in reduced potency of these congeners. Other PCB congeners, such as di-ortho substituted PCBs, are very weak AHR agonists and do not likely contribute to dioxin-like effects [9].
- Contrary to studies of birds and mammals, even the most potent mono-ortho PCBs bind to AhRs of fishes with very low affinity, if at all (Abnet et al 1999; Doering et al 2014; 2015; Eisner et al 2016; Van den Berg et al 1998).
The role of the AHR in mediating the toxic effects of planar hydrophobic contaminants has been well studied, however the endogenous role of the AHR is less clear [1]. Some endogenous and natural substances, including prostaglandin PGG2 and the tryptophan derivatives indole-3-carbinol, 6-formylindolo[3,2-b]carbazole (FICZ) and kynurenic acid can bind to and activate the AHR. [6][46][47][48][49] The AHR is thought to have important endogenous roles in reproduction, liver and heart development, cardiovascular function, immune function and cell cycle regulation [50][38][51][52][53][54][46][55][56][57] and activation of the AHR by DLCs may therefore adversely affect these processes.